syntaxin of plants SYP5
KEGG ortholog K08503
Symbol: SYP5

Pathways:
SNARE interactions in vesicular transport (map04130)

Functional classification:
KEGG Orthology (KO) > Brite Hierarchies > Protein families: genetic information processing > Membrane trafficking
Membrane trafficking > SNARE > SNAP-25[C] (Qc) > STX8

Genes in model organisms:
Arabidopsis thaliana (thale cress): AT1G16225, AT1G16230, SYP51, SYP52
Oryza sativa japonica (Japanese rice): 4328103, 4345157

References:
Sanderfoot AA et al. Interactions between syntaxins identify at least five SNARE complexes within the Golgi/prevacuolar system of the Arabidopsis cell. Mol Biol Cell 12:3733-43 (2001) doi:10.1091/mbc.12.12.3733
